MNXR94969: 3OXOADPt LPAREN pp RPAREN

Reaction: PMF (MNXM01) [side 1] + 3-oxoadipate (MNXM716) [side 1] = PMF (MNXM01) [side 2] + 3-oxoadipate (MNXM716) [side 2]
Mass and charge balanced. Transport between compartments.
Compounds:
- PMF (MNXM01; mnx:PMF), H, charge 1, SMILES [H+]
- 3-oxoadipate (MNXM716; chebi:15775), C6H6O5, charge -2, SMILES O=C([O-])CCC(=O)CC(=O)[O-]

The same reaction in each source database:
- BiGG 3OXOADPt_pp (3OXOADPt LPAREN pp RPAREN): H+ [cytosol] + 3-Oxoadipate [cytosol] = H+ [periplasm] + 3-Oxoadipate [periplasm]
- ModelSEED rxn12673 (3-oxoadipate MFS transporter; 3OXOADPt(pp)): H+ [outside] + 3-Oxoadipate [outside] = H+ [inside] + 3-Oxoadipate [inside]
